Curated chemical-gene interactions, Comparative Toxicogenomics Database
Organism: Homo sapiens

Interactions in context:
- the compound analog inhibits the reaction [3-(2-hydroxy-4-(1,1-dimethylheptyl)phenyl)-4-(3-hydroxypropyl)cyclohexanol binds to and results in increased activity of CNR1 protein] (PMID 27429655)
- the compound analog inhibits the reaction [[3-(2-hydroxy-4-(1,1-dimethylheptyl)phenyl)-4-(3-hydroxypropyl)cyclohexanol binds to and results in increased activity of CNR1 protein] inhibits the reaction [Colforsin results in increased chemical synthesis of Cyclic AMP]] (PMID 27429655)
- the compound inhibits the reaction [3-(2-hydroxy-4-(1,1-dimethylheptyl)phenyl)-4-(3-hydroxypropyl)cyclohexanol binds to and results in increased activity of CNR1 protein] (PMID 27429655)
- the compound inhibits the reaction [[3-(2-hydroxy-4-(1,1-dimethylheptyl)phenyl)-4-(3-hydroxypropyl)cyclohexanol binds to and results in increased activity of CNR1 protein] inhibits the reaction [Colforsin results in increased chemical synthesis of Cyclic AMP]] (PMID 27429655)
- the compound analog inhibits the reaction [3-(2-hydroxy-4-(1,1-dimethylheptyl)phenyl)-4-(3-hydroxypropyl)cyclohexanol binds to and results in increased activity of CNR2 protein] (PMID 27429655)
- the compound analog inhibits the reaction [[3-(2-hydroxy-4-(1,1-dimethylheptyl)phenyl)-4-(3-hydroxypropyl)cyclohexanol binds to and results in increased activity of CNR2 protein] inhibits the reaction [Colforsin results in increased chemical synthesis of Cyclic AMP]] (PMID 27429655)
- the compound inhibits the reaction [3-(2-hydroxy-4-(1,1-dimethylheptyl)phenyl)-4-(3-hydroxypropyl)cyclohexanol binds to and results in increased activity of CNR2 protein] (PMID 27429655)
- the compound inhibits the reaction [[3-(2-hydroxy-4-(1,1-dimethylheptyl)phenyl)-4-(3-hydroxypropyl)cyclohexanol binds to and results in increased activity of CNR2 protein] inhibits the reaction [Colforsin results in increased chemical synthesis of Cyclic AMP]] (PMID 27429655)

Compound: 3-((adamantan-1-yl)carbonyl)-1-pentylindole (MeSH C576035)
